A human disease entry

[Genes]
  (DBQD1) CANT1 (calcium activated nucleotidase 1)
  (DBQD2) XYLT1 (xylosyltransferase 1)

[Pathways]
  Glycosaminoglycan biosynthesis - chondroitin sulfate / dermatan sulfate (hsa00532)
  Glycosaminoglycan biosynthesis - heparan sulfate / heparin (hsa00534)

[Networks]
  Glycosaminoglycan biosynthesis (nt06029)

This disease is Desbuquois syndrome.
KEGG disease H00494
Also called: Desbuquois dysplasia (DBQD)
Category: Congenital malformation

Desbuquois syndrome is an autosomal recessive chondrodysplasia. Highly characteristic appearance of proximal femur, called 'Swedish key', is reported in the disease. Mutations in the calcium-activated nucleotidase 1 gene (CANT1) and xylosyltransferase 1 (XYLT1) have been identified.

[Classification]
  Human diseases in ICD-11 classification > 20 Developmental anomalies > Multiple developmental anomalies or syndromes > LD24  Syndromes with skeletal anomalies as a major feature
  Pathway-based classification of diseases > Glycan/glycoprotein metabolism > nt06029  Glycosaminoglycan biosynthesis

[Cross-references]
  ICD-11: LD24.E
  MeSH: C535943
  OMIM: 251450 615777

[References]
  Shohat M et al. Desbuquois syndrome: clinical, radiographic, and morphologic characterization. Am J Med Genet 52:9-18 (1994) PMID:7977470
  Faden M et al. Mutation of CANT1 causes Desbuquois dysplasia. Am J Med Genet A 152A:1157-60 (2010) PMID:20425819 [gene]
  Huber C et al. Identification of CANT1 mutations in Desbuquois dysplasia. Am J Hum Genet 85:706-10 (2009) PMID:19853239 [DBQD1]
  Bui C et al. XYLT1 mutations in Desbuquois dysplasia type 2. Am J Hum Genet 94:405-14 (2014) PMID:24581741 [DBQD2]
